Organism: Homo sapiens
Source: HPA subcellular, main location

Members (22):
1. AIDA, ANO3, ARL15, ARL6, DYNLT2B, FAM149B1, FLT4, GUCA1B, HAUS3, IGBP1, IGBP1C, KIAA1671, KIF26B, KLHL4, MAP2K5, MIB1, MTR, OCRL, PDE11A, SKA1, SUGCT, TMEM138

Category: Microtubules;Primary cilium